Pathway figure: Proposed model in which gal-3 mediates Wnt/Beta-catenin signaling in the BMM-induced drug resistance of AL
Paper: Galectin-3 mediates bone marrow microenvironment-induced drug resistance in acute leukemia cells via Wnt/β-catenin signaling pathway. Kaimin Hu, et al. J Hematol Oncol. 2015;8:1. PMC4332970, F6
Candidate Homo sapiens genes, from OCR of the figure and alias matching: CTNNB1, PIK3R5, PIK3CB, AKT1, PIK3R3, CCND1, AKT3, MYC, AKT2, PIK3CG, PIK3R6, PIK3CA, BIRC5, PIK3CD, PIK3R4

Caption: Proposed model in which gal-3 mediates Wnt/β-catenin signaling in the BMM-induced drug resistance of AL. hBM-MSCs induce gal-3 expression in ALCs. Gal-3 mediates Akt phosphorylation, which promotes phosphorylation of GSK-3β and thus decreases its activity. Inactivation of GSK-3β leads to a reduction in β-catenin degradation. Stabilized β-catenin translocates to the nucleus and activates transcription of its specific target genes, which ultimately leads to drug resistance in ALCs.
